MNXR197823: UDP-alpha-D-galactose:undecaprenyl-phosphate galactose phosphotransferase

Reaction: UDP-alpha-D-galactose (MNXM1104754) + di-trans,octa-cis-undecaprenyl phosphate (MNXM1372532) = UMP (MNXM1104823) + alpha-D-galactosyl-di-trans,octa-cis-undecaprenyl diphosphate (MNXM1371467)
Mass and charge balanced.
EC numbers: 2.7.8.6 (undecaprenyl-phosphate galactose phosphotransferase)

The same reaction in each source database:
- Rhea 11652: di-trans,octa-cis-undecaprenyl phosphate + UDP-alpha-D-galactose = alpha-D-galactosyl-di-trans,octa-cis-undecaprenyl diphosphate + UMP
- ModelSEED rxn39303 (UDP-alpha-D-galactose:undecaprenyl-phosphate galactose phosphotransferase): UDP-galactose + di-trans,poly-cis-Undecaprenyl phosphate = UMP + alpha-D-Galactosyl-diphosphoundecaprenol
- ModelSEED rxn43103: di-trans,poly-cis-Undecaprenyl phosphate + UDP-D-galactopyranose = UMP + alpha-D-Galactosyl-diphosphoundecaprenol
